Bromazepam
Canis lupus familiaris, Comparative Toxicogenomics Database, MeSH D001960

Effects on cell and tissue processes:
- Bromazepam affects regulation of heart rate, in Cardiovascular System (PMID 2483)
